HIST4H4: innate immunity interactions
Curated in InnateDB. Organism: Homo sapiens.

HIST4H4 physically associates with GSTP1 promoter (physical association; GSTP1 DNA). chromatin immunoprecipitation assay, lymphocyte, PMID 15765097